Caption: Comparison of the E. coli aerotaxis receptor, Aer, and the Tsr chemoreceptor, an alternative receptor for aerotaxis. The HAMP domain is shown in Tsr as an extended helix and in Aer as a four-helix bundle to illustrate different models for HAMP structure. Receptors shown are in silico constructions modeled from resolved structures and disulfide crosslinking studies: Aer-PAS [blue, ()]; F-1 (cyan); Aer-transmembrane [yellow, ()]; Aer-HAMP [green, ()]; Aer-signalling [red, ()]. Tsr coordinates are from S-H. Kim as described in (; ). The chemotaxis signalling pathway that controls flagellar rotation is also shown. Abbreviations: A, CheA protein; W, CheW; Y, CheY, Z, CheZ; P, phosphate; IM, inner membrane; OM, outer membrane.
Paper: Aer on the Inside Looking Out. Barry L. Taylor. Mol Microbiol. ;65(6):1415-1424. PMC2586974, F1
Pathway figure: Comparison of the E
